A compound

Properties
Formula: C21H30O9
Exact mass: 426.1890
Mol weight: 426.46

Reactions
Abscisate + UDP-glucose <=> this compound + UDP (R07575, EC 2.4.1.263)
this compound + H2O <=> D-Glucose + Abscisate (R09723, EC 3.2.1.175)

Pathways
Carotenoid biosynthesis (map00906)
Metabolic pathways (map01100)
Biosynthesis of secondary metabolites (map01110)

Classification
Lipids > PR  Prenol lipids > PR01 Isoprenoids > PR0103 C15 isoprenoids (sesquiterpenes) > PR010305 Cyclofarnesane sesquiterpenoids

Name of this compound: Abscisic acid glucose ester
KEGG compound C15970
Also called: Abscisic acid-beta-D-glucopyranosyl ester; beta-D-Glucopyranosyl abscisate

Cross-references
PubChem: 47205283
ChEBI: 22151
LIPIDMAPS: LMPR0103050011
KNApSAcK: C00029293
J-GLOBAL: J679.803I
